ADE16 (SGD:S000004018)
Organism: Saccharomyces cerevisiae S288C
Type: Gene Ontology causal activity model

Annotated activities:
- ADE16 has IMP cyclohydrolase activity [PMID 10877846]
- ADE16 acts in purine nucleotide biosynthetic process [PMID 10877846]
- ADE16 acts in 'de novo' IMP biosynthetic process [PMID 10877846]
- ADE16 has phosphoribosylaminoimidazolecarboxamide formyltransferase activity [PMID 10877846]
Other statements:
- ADE16 (located in cytosol) [PMID 10877846]